probable hydrolase (PA5281); also called yigB

Organism: Pseudomonas aeruginosa PAO1
Location: Cytoplasmic
General function: metabolic process
Specific function: hydrolase activity

Gene Ontology:
Function: hydrolase activity
Process: metabolic process